Itgb5 (MGI:MGI:96614)
Organism: Mus musculus
Type: Gene Ontology causal activity model

Annotated activities:
- Itgb5 has integrin binding; input Itga5 [PMID 8601592]
Other statements:
- Itgb5 (located in cell leading edge) [PMID 18794329]
- Itgb5 (located in focal adhesion) [PMID 18794329]
- Itgb5 (part of signaling receptor complex) [PMID 23382219]